di-trans, poly-cis-polyprenyl diphosphate (C80) (cpd22783) in ModelSEED biochemistry

formula C80H129O7P2, charge -3, mass 1266.0; SMILES CC(C)=CCC/C(C)=C/CC/C(C)=C/CC/C(C)=C\CC/C(C)=C\CC/C(C)=C\CC/C(C)=C\CC/C(C)=C\CC/C(C)=C\CC/C(C)=C\CC/C(C)=C\CC/C(C)=C\CC/C(C)=C\CC/C(C)=C\CC/C(C)=C\CC/C(C)=C\COP(=O)([O-])OP(=O)([O-])[O-]; InChIKey TUNIPIPDJADHSR-HIQRJCTMSA-K

MetaCyc CPD-10712

Formed in:
- 13 Isopentenyldiphosphate + Farnesyldiphosphate => 13 PPi + di-trans, poly-cis-polyprenyl diphosphate (C80) (rxn25952, EC 2.5.1.87)
Consumed in:
- H2O + di-trans, poly-cis-polyprenyl diphosphate (C80) <=> PPi + di-trans, poly-cis-polyprenol (C80) (rxn25953)